Protein–protein interaction (PPI) network map of the KEGG enriched signal pathway of differential genes
Small Molecule Cocktails Promote Fibroblast-to-Leydig-like Cell Conversion for Hypogonadism Therapy. Fei Yuan, et al. Pharmaceutics. 2023 Oct;15(10). PMC10610100, F2

Text mining of the figure suggests these Homo sapiens genes: MAOB, FMO3, FMO1, GPX3, GGT5, HHIP, AR, NPY, FOS, TEK, VIP, GUCY1A2, LPAR5, PPARA, AGT, RAC2, RGS2, LCP2, NR5A1, PRKG2, PDE10A, RGS14, ENAH
